Meningitis, Meningococcal, Serogroup Y
Organism: Homo sapiens
Source: DisGeNet, disease

Members (3):
C9, CFP, SLC11A1